NGL1 (SGD:S000005402)
GO-CAM causal activity model. Organism: Saccharomyces cerevisiae S288C.

Annotated activities:
- NGL1 has endonuclease activity [PMID 12358428]
- NGL1 has no recorded biological process [GO_REF:0000015]
Other statements:
- NGL1 (located in mitochondrion) [PMID 14562095]